MNXR97834: 1-deoxy-d-xyluose transport

Reaction: PMF (MNXM01) [side 1] + 1-deoxy-D-xylulose (MNXM732961) [side 1] = PMF (MNXM01) [side 2] + 1-deoxy-D-xylulose (MNXM732961) [side 2]
Mass and charge balanced. Transport between compartments.
Compounds:
- PMF (MNXM01; mnx:PMF), H, charge 1, SMILES [H+]
- 1-deoxy-D-xylulose (MNXM732961; biggM:dxyl), C5H10O4, charge 0, SMILES CC1(O)OCC(O)C1O

The same reaction in each source database:
- BiGG DXYLUDtpp (1-deoxy-d-xyluose transport): 1-deoxy-D-xylulose [cytosol] + H+ [cytosol] = H+ [periplasm] + 1-deoxy-D-xylulose [periplasm]
